MNXR109152: 3alpha,11beta,21-trihydroxy-20-oxo-5beta-pregnan-18-al:NAD+ oxidoreductase (B-specific)

Reaction: NADH + 5beta-dihydroaldosterone + H(+) = 3alpha,11beta,21-Trihydroxy-20-oxo-5beta-pregnan-18-al + NAD(+)
Mass and charge balanced.
Compounds:
- NADH (MNXM10; chebi:57945), C21H27N7O14P2, charge -2, SMILES NC(=O)C1=CN([C@@H]2O[C@H](COP(=O)([O-])OP(=O)([O-])OC[C@H]3O[C@@H](N4C=NC5=C4N=CN=C5N)[C@H](O)[C@@H]3O)[C@@H](O)[C@H]2O)C=CC1
- 5beta-dihydroaldosterone (MNXM1108061; chebi:86389), C21H30O5, charge 0, SMILES C[C@]12CCC(=O)C[C@H]1CC[C@@H]1[C@@H]2[C@@H](O)C[C@]2(C=O)[C@@H](C(=O)CO)CC[C@@H]12
- H(+) (MNXM1; mnx:PROTON), H, charge 1, SMILES [H+]
- 3alpha,11beta,21-Trihydroxy-20-oxo-5beta-pregnan-18-al (MNXM5532; chebi:1684), C21H32O5, charge 0, SMILES C[C@]12CC[C@@H](O)C[C@H]1CC[C@@H]1[C@@H]2[C@@H](O)C[C@]2(C=O)[C@@H](C(=O)CO)CC[C@@H]12
- NAD(+) (MNXM8; chebi:57540), C21H26N7O14P2, charge -1, SMILES NC(=O)C1=CC=C[N+]([C@@H]2O[C@H](COP(=O)([O-])OP(=O)([O-])OC[C@H]3O[C@@H](N4C=NC5=C4N=CN=C5N)[C@H](O)[C@@H]3O)[C@@H](O)[C@H]2O)=C1
EC numbers: 1.1.1.50 (3alpha-hydroxysteroid 3-dehydrogenase (Si-specific))

The same reaction in each source database:
- KEGG R04835 (3alpha,11beta,21-trihydroxy-20-oxo-5beta-pregnan-18-al:NAD+ oxidoreductase (B-specific)): 3alpha,11beta,21-Trihydroxy-20-oxo-5beta-pregnan-18-al + NAD+ <=> 11beta,21-Dihydroxy-3,20-oxo-5beta-pregnan-18-al + NADH + H+
- ModelSEED rxn03305 (3alpha,11beta,21-Trihydroxy-20-oxo-5beta-pregnan-18-al:NAD+ oxidoreductase (B-specific); 3alpha,11beta,21-Trihydroxy-20-oxo-5beta-pregnan-18-al:NAD+; R04835; oxidoreductase (B-specific)): NAD + 3alpha,11beta,21-Trihydroxy-20-oxo-5beta-pregnan-18-al = NADH + H+ + 11beta,21-Dihydroxy-3,20-oxo-5beta-pregnan-18-al
